Relations of Homo sapiens AGBL5-AS1 in Comparative Toxicogenomics Database, through Pathway Commons

AGBL5-AS1 is affected by O-methyleugenol [PMID 32234424].